SETDB1 activation through monoubiquitination by UBE2E1. (Human)
GO-CAM causal activity model. Organism: Homo sapiens.

Activities in causal order:
1. ubiquitin conjugating enzyme activity, enabled by UBE2E1 [direct assay: PMID 27237050]
   input: SETDB1 [PMID 27237050]
   part of: protein monoubiquitination [PMID 27237050]
   directly positively regulates (+) step 2 (SETDB1 histone H3K9 trimethyltransferase activity) [direct assay: PMID 27237050]
2. histone H3K9 trimethyltransferase activity, enabled by SETDB1 [direct assay: PMID 14536086]
   occurs in: nucleus [PMID 27732843]
   part of: negative regulation of gene expression [PMID 39096901]

Gene products: SETDB1, UBE2E1